MNXR101253: Lutein hydroxylase

Reaction: lutein (MNXM1371524) + H(+) (MNXM1) + O2 (MNXM735438) + NADPH (MNXM738702) = NADP(+) (MNXM5) + loroxanthin (MNXM60363) + H2O (WATER)
Mass and charge balanced.
Compounds:
- lutein (MNXM1371524; chebi:28838), C40H56O2, charge 0, SMILES CC1=C[C@H](O)CC(C)(C)[C@H]1/C=C/C(C)=C/C=C/C(C)=C/C=C/C=C(C)/C=C/C=C(C)/C=C/C1=C(C)C[C@@H](O)CC1(C)C
- H(+) (MNXM1; mnx:PROTON), H, charge 1, SMILES [H+]
- O2 (MNXM735438; chebi:15379), O2, charge 0, SMILES O=O
- NADPH (MNXM738702; chebi:57783), C21H26N7O17P3, charge -4, SMILES NC(=O)C1=CN([C@@H]2O[C@H](COP(=O)([O-])OP(=O)([O-])OC[C@H]3O[C@@H](N4C=NC5=C4N=CN=C5N)[C@H](OP(=O)([O-])[O-])[C@@H]3O)[C@@H](O)[C@H]2O)C=CC1
- NADP(+) (MNXM5; chebi:58349), C21H25N7O17P3, charge -3, SMILES NC(=O)C1=CC=C[N+]([C@@H]2O[C@H](COP(=O)([O-])OP(=O)([O-])OC[C@H]3O[C@@H](N4C=NC5=C4N=CN=C5N)[C@H](OP(=O)([O-])[O-])[C@@H]3O)[C@@H](O)[C@H]2O)=C1
- loroxanthin (MNXM60363; metacycM:CPD-14851), C40H56O3, charge 0, SMILES CC1=C[C@H](O)CC(C)(C)[C@H]1/C=C/C(C)=C/C=C/C(C)=C/C=C/C=C(C)/C=C/C=C(/C=C/C1=C(C)C[C@@H](O)CC1(C)C)CO
- H2O (WATER; mnx:WATER), H2O, charge 0, SMILES [H]O[H]

The same reaction in each source database:
- BiGG LUTH (Lutein hydroxylase): H2O H2O + Loroxanthin + Nicotinamide adenine dinucleotide phosphate = H+ + O2 O2 + Lutein + Nicotinamide adenine dinucleotide phosphate - reduced
- ModelSEED rxn34647 (lutein hydroxylase; R_LUTH): NADPH + O2 + H+ + Lutein = H2O + NADP + Loroxanthin
